Curated chemical-gene interactions, Comparative Toxicogenomics Database
Organism: Ovis aries

The compound results in increased activity of protein:
- PTGS1, PTGS2 (PMID 11755111)

Interactions in context:
- the compound promotes the reaction [OXT protein results in increased secretion of Dinoprost] (PMID 16254031)
- 12-HPETE inhibits the reaction [Sodium Salicylate inhibits the reaction [PTGS1 protein results in increased metabolism of the compound]] (PMID 12538810)
- 12-Hydroxy-5,8,10,14-eicosatetraenoic Acid inhibits the reaction [Sodium Salicylate inhibits the reaction [PTGS1 protein results in increased metabolism of the compound]] (PMID 12538810)
- 2-methoxybenzoic acid inhibits the reaction [PTGS1 protein results in increased metabolism of the compound] (PMID 12538810)
- the compound affects the reaction [Aspirin results in decreased activity of PTGS1 protein] (PMID 12398900)
- the compound affects the reaction [Indomethacin results in decreased activity of PTGS1 protein] (PMID 12398900)
- Benzoic Acid inhibits the reaction [PTGS1 protein results in increased metabolism of the compound] (PMID 12538810)
- Ibuprofen analog inhibits the reaction [the compound results in increased activity of PTGS1 protein] (PMID 11755111)
- Indomethacin inhibits the reaction [the compound results in increased activity of PTGS1 protein] (PMID 11755111)
- Naproxen inhibits the reaction [the compound results in increased activity of PTGS1 protein] (PMID 11755111)
- [PTGS1 protein results in increased abundance of prostaglandin G2] inhibits the reaction [Sodium Salicylate inhibits the reaction [PTGS1 protein results in increased metabolism of the compound]] (PMID 12538810)
- PTGS1 protein results in increased metabolism of the compound (PMID 12538810)
- Sodium Salicylate inhibits the reaction [PTGS1 protein results in increased metabolism of the compound] (PMID 12538810)
- Ibuprofen analog inhibits the reaction [the compound results in increased activity of PTGS2 protein] (PMID 11755111)
- Indomethacin inhibits the reaction [the compound results in increased activity of PTGS2 protein] (PMID 11755111)
- Naproxen inhibits the reaction [the compound results in increased activity of PTGS2 protein] (PMID 11755111)

Compound: Arachidonic Acid (MeSH D016718)
